allophanate hydrolase
Rhea reaction RHEA:19029

Enzyme classification: EC 3.5.1.54, allophanate hydrolase
Equation: urea-1-carboxylate + H2O + 3 H(+) = 2 NH4(+) + 2 CO2
Left side:
- urea-1-carboxylate: CHEBI:15832; formula C2H3N2O3, charge -1; SMILES NC(=O)NC(=O)[O-]
- H2O [water]: CHEBI:15377; formula H2O, charge 0; SMILES O
- 3 x H(+) [hydron]: CHEBI:15378; formula H, charge 1; SMILES [H+]
Right side:
- 2 x NH4(+) [ammonium]: CHEBI:28938; formula H4N, charge 1; SMILES [NH4+]
- 2 x CO2 [carbon dioxide]: CHEBI:16526; formula CO2, charge 0; SMILES O=C=O
Reaction SMILES (left to right): NC(=O)NC(=O)[O-].[H]O[H].[H+].[H+].[H+]>>[H][N+]([H])([H])[H].[H][N+]([H])([H])[H].O=C=O.O=C=O
Status: approved, chemically balanced.
Gene Ontology function: GO:0004039 allophanate hydrolase activity
Cross-references: MetaCyc ALLOPHANATE-HYDROLASE-RXN; KEGG R00005

Enzymes curated in Swiss-Prot (3 proteins, 3 organisms):
- Pseudomonas sp. (strain ADP): atzF, Allophanate hydrolase (Q936X2; experimental; PMID:11544232, PMID:15901697)
- Lachancea kluyveri (Yeast) (Saccharomyces kluyveri): DUR1,2, Urea amidolyase (A5H0J2)
- Saccharomyces cerevisiae (strain ATCC 204508 / S288c) (Baker's yeast): DUR1,2, Urea amidolyase (P32528)

Literature: PMID:16085834, PMID:16597948, PMID:18550080, PMID:15796980, PMID:11544232, PMID:15901697
